microRNA: hsa-miR-921
Species: Homo sapiens
Database: miRTarBase
Content: experimentally tested microRNA to target interactions; genes are those of the organism named

Repressed targets with strong evidence (1):
- ANGPTL1 (angiopoietin like 1): Luciferase reporter assay, qRT-PCR, Western blotting; PMID 24886719

Weak evidence from HITS-CLIP, PMID 19536157 (1):
NPVF

Weak evidence from HITS-CLIP, PMID 21572407 (1):
- TRPV2 (transient receptor potential cation channel subfamily V member 2)

Weak evidence from HITS-CLIP, PMID 23313552 (4):
MPLKIP OCRL THOC2 UBE2B

Weak evidence from HITS-CLIP, PMID 23824327 (5):
RNF135, LSM14A, TAF13, WEE1, PTCHD3

Weak evidence from PAR-CLIP, PMID 20371350 (5):
- ZBTB18 (zinc finger and BTB domain containing 18)
- YTHDF1 (YTH N6-methyladenosine RNA binding protein F1)
- SLC6A8 (solute carrier family 6 member 8)
- SLC71A1 (solute carrier family 71 member 1)
- BAG4 (BAG cochaperone 4)

Weak evidence from PAR-CLIP, PMID 21572407 (10):
MOSMO IPMK PIP4K2C HOXC8 ROBO1 MED4 NDUFA6 SNRPA1 CD2AP ZFP36L2

Weak evidence from PAR-CLIP, PMID 22012620 (3):
CBR1, FUNDC2, TIPE1

Weak evidence from PAR-CLIP, PMID 22100165 (5):
- DCTN5 (dynactin subunit 5)
- PRKG1 (protein kinase cGMP-dependent 1)
- RNF20 (ring finger protein 20)
- SDR39U1 (short chain dehydrogenase/reductase family 39U member 1)
- TRA2B (transformer 2 beta homolog)

Weak evidence from PAR-CLIP, PMID 23446348 (8):
- ATAD5 (ATPase family AAA domain containing 5)
- ATXN3 (ataxin 3)
- BNIP2 (BCL2 interacting protein 2)
- DNAJA1 (DnaJ heat shock protein family (Hsp40) member A1)
- MED28 (mediator complex subunit 28)
- RAD51 (RAD51 recombinase)
- RDX (radixin)
- TIPRL (TOR signaling pathway regulator)

Weak evidence from PAR-CLIP, PMID 23592263 (19):
PAQR5, SFXN4, SHMT1, ASPH, ZFYVE21, KANSL1, TMEM209, FOXN3, DNAJB9, G2E3, SLC35F6, LYRM4, ADM, NFAT5, SPPL2A, SRRD, TIFA, LYPLA2, PERP

Weak evidence from PAR-CLIP, PMID 24398324 (1):
- RBFOX2 (RNA binding fox-1 homolog 2)

Weak evidence from PAR-CLIP, PMID 26701625 (4):
CTDSP1 MTX3 NR6A1 QSOX1

Weak evidence from PAR-CLIP, PMID 27292025 (1):
- PHB2 (prohibitin 2)
